Reactions with no subsystem in Saccharomyces cerevisiae S288C (part 5 of 15)
Subsystem of Dikicioglu2018 - Genome-scale metabolic model of Saccharomyces cerevisiae including comprehensive iron metabolism network (BioModels MODEL1709260000), a genome-scale metabolic model of Saccharomyces cerevisiae S288C. It holds 1799 reactions and 382 genes.

537. PC (1-16:1, 2-18:1) diacylglycerol (1-16:0, 2-18:1) acyltransferase, ER membrane (r_2985)
   diglyceride (1-16:0, 2-18:1) + phosphatidylcholine (1-16:1, 2-18:1) <-> 1-acylglycerophosphocholine (16:1) + triglyceride (1-16:0, 2-18:1, 3-18:1)  (endoplasmic reticulum membrane)
   Genes: LRO1 [YNR008W]
   Evidence: PMID 22345606

538. PC (1-18:0, 2-18:1) diacylglycerol (1-16:0, 2-18:1) acyltransferase, ER membrane (r_2986)
   diglyceride (1-16:0, 2-18:1) + phosphatidylcholine (1-18:0, 2-18:1) <-> 1-acylglycerophosphocholine (18:0) + triglyceride (1-16:0, 2-18:1, 3-18:1)  (endoplasmic reticulum membrane)
   Genes: LRO1 [YNR008W]
   Evidence: PMID 22345606

539. isa triglyceride for TAG (1-16:0, 2-18:1, 3-18:1) (r_4031)
   triglyceride (1-16:0, 2-18:1, 3-18:1) -> 0.679012 triglyceride  (endoplasmic reticulum membrane)

540. PC (1-18:0, 2-16:1) diacylglycerol (1-16:1, 2-18:1) acyltransferase, ER membrane (r_2990)
   diglyceride (1-16:1, 2-18:1) + phosphatidylcholine (1-18:0, 2-16:1) <-> 1-acylglycerophosphocholine (18:0) + triglyceride (1-16:1, 2-18:1, 3-16:1)  (endoplasmic reticulum membrane)
   Genes: LRO1 [YNR008W]
   Evidence: PMID 22345606

541. PE (1-16:0, 2-16:1) diacylglycerol (1-16:1, 2-18:1) acyltransferase, ER membrane (r_2924)
   diglyceride (1-16:1, 2-18:1) + phosphatidylethanolamine (1-16:0, 2-16:1) <-> 1-acylglycerophosphoethanolamine (16:0) + triglyceride (1-16:1, 2-18:1, 3-16:1)  (endoplasmic reticulum membrane)
   Genes: LRO1 [YNR008W]
   Evidence: PMID 22345606

542. PE (1-16:1, 2-16:1) diacylglycerol (1-16:1, 2-18:1) acyltransferase, ER membrane (r_2925)
   diglyceride (1-16:1, 2-18:1) + phosphatidylethanolamine (1-16:1, 2-16:1) <-> 1-acylglycerophosphoethanolamine (16:1) + triglyceride (1-16:1, 2-18:1, 3-16:1)  (endoplasmic reticulum membrane)
   Genes: LRO1 [YNR008W]
   Evidence: PMID 22345606

543. PE (1-18:0, 2-16:1) diacylglycerol (1-16:1, 2-18:1) acyltransferase, ER membrane (r_2926)
   diglyceride (1-16:1, 2-18:1) + phosphatidylethanolamine (1-18:0, 2-16:1) <-> 1-acylglycerophosphoethanolamine (18:0) + triglyceride (1-16:1, 2-18:1, 3-16:1)  (endoplasmic reticulum membrane)
   Genes: LRO1 [YNR008W]
   Evidence: PMID 22345606

544. PE (1-18:1, 2-16:1) diacylglycerol (1-16:1, 2-18:1) acyltransferase, ER membrane (r_2927)
   diglyceride (1-16:1, 2-18:1) + phosphatidylethanolamine (1-18:1, 2-16:1) <-> 1-acylglycerophosphoethanolamine (18:1) + triglyceride (1-16:1, 2-18:1, 3-16:1)  (endoplasmic reticulum membrane)
   Genes: LRO1 [YNR008W]
   Evidence: PMID 22345606

545. PC (1-16:0, 2-16:1) diacylglycerol (1-16:1, 2-18:1) acyltransferase, ER membrane (r_2988)
   diglyceride (1-16:1, 2-18:1) + phosphatidylcholine (1-16:0, 2-16:1) <-> 1-acylglycerophosphocholine (16:0) + triglyceride (1-16:1, 2-18:1, 3-16:1)  (endoplasmic reticulum membrane)
   Genes: LRO1 [YNR008W]
   Evidence: PMID 22345606

546. PC (1-16:1, 2-16:1) diacylglycerol (1-16:1, 2-18:1) acyltransferase, ER membrane (r_2989)
   diglyceride (1-16:1, 2-18:1) + phosphatidylcholine (1-16:1, 2-16:1) <-> 1-acylglycerophosphocholine (16:1) + triglyceride (1-16:1, 2-18:1, 3-16:1)  (endoplasmic reticulum membrane)
   Genes: LRO1 [YNR008W]
   Evidence: PMID 22345606

547. PC (1-18:1, 2-16:1) diacylglycerol (1-16:1, 2-18:1) acyltransferase, ER membrane (r_2991)
   diglyceride (1-16:1, 2-18:1) + phosphatidylcholine (1-18:1, 2-16:1) <-> 1-acylglycerophosphocholine (18:1) + triglyceride (1-16:1, 2-18:1, 3-16:1)  (endoplasmic reticulum membrane)
   Genes: LRO1 [YNR008W]
   Evidence: PMID 22345606

548. isa triglyceride for TAG (1-16:1, 2-18:1, 3-16:1) (r_4017)
   triglyceride (1-16:1, 2-18:1, 3-16:1) -> 0.654321 triglyceride  (endoplasmic reticulum membrane)

549. PC (1-18:1, 2-18:1) diacylglycerol (1-16:1, 2-18:1) acyltransferase, ER membrane (r_2995)
   diglyceride (1-16:1, 2-18:1) + phosphatidylcholine (1-18:1, 2-18:1) <-> 1-acylglycerophosphocholine (18:1) + triglyceride (1-16:1, 2-18:1, 3-18:1)  (endoplasmic reticulum membrane)
   Genes: LRO1 [YNR008W]
   Evidence: PMID 22345606

550. PE (1-16:0, 2-18:1) diacylglycerol (1-16:1, 2-18:1) acyltransferase, ER membrane (r_2928)
   diglyceride (1-16:1, 2-18:1) + phosphatidylethanolamine (1-16:0, 2-18:1) <-> 1-acylglycerophosphoethanolamine (16:0) + triglyceride (1-16:1, 2-18:1, 3-18:1)  (endoplasmic reticulum membrane)
   Genes: LRO1 [YNR008W]
   Evidence: PMID 22345606

551. PE (1-16:1, 2-18:1) diacylglycerol (1-16:1, 2-18:1) acyltransferase, ER membrane (r_2929)
   diglyceride (1-16:1, 2-18:1) + phosphatidylethanolamine (1-16:1, 2-18:1) <-> 1-acylglycerophosphoethanolamine (16:1) + triglyceride (1-16:1, 2-18:1, 3-18:1)  (endoplasmic reticulum membrane)
   Genes: LRO1 [YNR008W]
   Evidence: PMID 22345606

552. PE (1-18:0, 2-18:1) diacylglycerol (1-16:1, 2-18:1) acyltransferase, ER membrane (r_2930)
   diglyceride (1-16:1, 2-18:1) + phosphatidylethanolamine (1-18:0, 2-18:1) <-> 1-acylglycerophosphoethanolamine (18:0) + triglyceride (1-16:1, 2-18:1, 3-18:1)  (endoplasmic reticulum membrane)
   Genes: LRO1 [YNR008W]
   Evidence: PMID 22345606

553. PE (1-18:1, 2-18:1) diacylglycerol (1-16:1, 2-18:1) acyltransferase, ER membrane (r_2931)
   diglyceride (1-16:1, 2-18:1) + phosphatidylethanolamine (1-18:1, 2-18:1) <-> 1-acylglycerophosphoethanolamine (18:1) + triglyceride (1-16:1, 2-18:1, 3-18:1)  (endoplasmic reticulum membrane)
   Genes: LRO1 [YNR008W]
   Evidence: PMID 22345606

554. PC (1-16:0, 2-18:1) diacylglycerol (1-16:1, 2-18:1) acyltransferase, ER membrane (r_2992)
   diglyceride (1-16:1, 2-18:1) + phosphatidylcholine (1-16:0, 2-18:1) <-> 1-acylglycerophosphocholine (16:0) + triglyceride (1-16:1, 2-18:1, 3-18:1)  (endoplasmic reticulum membrane)
   Genes: LRO1 [YNR008W]
   Evidence: PMID 22345606

555. PC (1-16:1, 2-18:1) diacylglycerol (1-16:1, 2-18:1) acyltransferase, ER membrane (r_2993)
   diglyceride (1-16:1, 2-18:1) + phosphatidylcholine (1-16:1, 2-18:1) <-> 1-acylglycerophosphocholine (16:1) + triglyceride (1-16:1, 2-18:1, 3-18:1)  (endoplasmic reticulum membrane)
   Genes: LRO1 [YNR008W]
   Evidence: PMID 22345606

556. PC (1-18:0, 2-18:1) diacylglycerol (1-16:1, 2-18:1) acyltransferase, ER membrane (r_2994)
   diglyceride (1-16:1, 2-18:1) + phosphatidylcholine (1-18:0, 2-18:1) <-> 1-acylglycerophosphocholine (18:0) + triglyceride (1-16:1, 2-18:1, 3-18:1)  (endoplasmic reticulum membrane)
   Genes: LRO1 [YNR008W]
   Evidence: PMID 22345606

557. isa triglyceride for TAG (1-16:1, 2-18:1, 3-18:1) (r_4033)
   triglyceride (1-16:1, 2-18:1, 3-18:1) -> 0.679012 triglyceride  (endoplasmic reticulum membrane)

558. PC (1-18:0, 2-16:1) diacylglycerol (1-18:0, 2-18:1) acyltransferase, ER membrane (r_2998)
   diglyceride (1-18:0, 2-18:1) + phosphatidylcholine (1-18:0, 2-16:1) <-> 1-acylglycerophosphocholine (18:0) + triglyceride (1-18:0, 2-18:1, 3-16:1)  (endoplasmic reticulum membrane)
   Genes: LRO1 [YNR008W]
   Evidence: PMID 22345606

559. PE (1-16:0, 2-16:1) diacylglycerol (1-18:0, 2-18:1) acyltransferase, ER membrane (r_2932)
   diglyceride (1-18:0, 2-18:1) + phosphatidylethanolamine (1-16:0, 2-16:1) <-> 1-acylglycerophosphoethanolamine (16:0) + triglyceride (1-18:0, 2-18:1, 3-16:1)  (endoplasmic reticulum membrane)
   Genes: LRO1 [YNR008W]
   Evidence: PMID 22345606

560. PE (1-16:1, 2-16:1) diacylglycerol (1-18:0, 2-18:1) acyltransferase, ER membrane (r_2933)
   diglyceride (1-18:0, 2-18:1) + phosphatidylethanolamine (1-16:1, 2-16:1) <-> 1-acylglycerophosphoethanolamine (16:1) + triglyceride (1-18:0, 2-18:1, 3-16:1)  (endoplasmic reticulum membrane)
   Genes: LRO1 [YNR008W]
   Evidence: PMID 22345606

561. PE (1-18:0, 2-16:1) diacylglycerol (1-18:0, 2-18:1) acyltransferase, ER membrane (r_2934)
   diglyceride (1-18:0, 2-18:1) + phosphatidylethanolamine (1-18:0, 2-16:1) <-> 1-acylglycerophosphoethanolamine (18:0) + triglyceride (1-18:0, 2-18:1, 3-16:1)  (endoplasmic reticulum membrane)
   Genes: LRO1 [YNR008W]
   Evidence: PMID 22345606

562. PE (1-18:1, 2-16:1) diacylglycerol (1-18:0, 2-18:1) acyltransferase, ER membrane (r_2935)
   diglyceride (1-18:0, 2-18:1) + phosphatidylethanolamine (1-18:1, 2-16:1) <-> 1-acylglycerophosphoethanolamine (18:1) + triglyceride (1-18:0, 2-18:1, 3-16:1)  (endoplasmic reticulum membrane)
   Genes: LRO1 [YNR008W]
   Evidence: PMID 22345606

563. PC (1-16:0, 2-16:1) diacylglycerol (1-18:0, 2-18:1) acyltransferase, ER membrane (r_2996)
   diglyceride (1-18:0, 2-18:1) + phosphatidylcholine (1-16:0, 2-16:1) <-> 1-acylglycerophosphocholine (16:0) + triglyceride (1-18:0, 2-18:1, 3-16:1)  (endoplasmic reticulum membrane)
   Genes: LRO1 [YNR008W]
   Evidence: PMID 22345606

564. PC (1-16:1, 2-16:1) diacylglycerol (1-18:0, 2-18:1) acyltransferase, ER membrane (r_2997)
   diglyceride (1-18:0, 2-18:1) + phosphatidylcholine (1-16:1, 2-16:1) <-> 1-acylglycerophosphocholine (16:1) + triglyceride (1-18:0, 2-18:1, 3-16:1)  (endoplasmic reticulum membrane)
   Genes: LRO1 [YNR008W]
   Evidence: PMID 22345606

565. PC (1-18:1, 2-16:1) diacylglycerol (1-18:0, 2-18:1) acyltransferase, ER membrane (r_2999)
   diglyceride (1-18:0, 2-18:1) + phosphatidylcholine (1-18:1, 2-16:1) <-> 1-acylglycerophosphocholine (18:1) + triglyceride (1-18:0, 2-18:1, 3-16:1)  (endoplasmic reticulum membrane)
   Genes: LRO1 [YNR008W]
   Evidence: PMID 22345606

566. isa triglyceride for TAG (1-18:0, 2-18:1, 3-16:1) (r_4019)
   triglyceride (1-18:0, 2-18:1, 3-16:1) -> 0.679012 triglyceride  (endoplasmic reticulum membrane)

567. PC (1-18:1, 2-18:1) diacylglycerol (1-18:0, 2-18:1) acyltransferase, ER membrane (r_3003)
   diglyceride (1-18:0, 2-18:1) + phosphatidylcholine (1-18:1, 2-18:1) <-> 1-acylglycerophosphocholine (18:1) + triglyceride (1-18:0, 2-18:1, 3-18:1)  (endoplasmic reticulum membrane)
   Genes: LRO1 [YNR008W]
   Evidence: PMID 22345606

568. PE (1-16:0, 2-18:1) diacylglycerol (1-18:0, 2-18:1) acyltransferase, ER membrane (r_2936)
   diglyceride (1-18:0, 2-18:1) + phosphatidylethanolamine (1-16:0, 2-18:1) <-> 1-acylglycerophosphoethanolamine (16:0) + triglyceride (1-18:0, 2-18:1, 3-18:1)  (endoplasmic reticulum membrane)
   Genes: LRO1 [YNR008W]
   Evidence: PMID 22345606

569. PE (1-16:1, 2-18:1) diacylglycerol (1-18:0, 2-18:1) acyltransferase, ER membrane (r_2937)
   diglyceride (1-18:0, 2-18:1) + phosphatidylethanolamine (1-16:1, 2-18:1) <-> 1-acylglycerophosphoethanolamine (16:1) + triglyceride (1-18:0, 2-18:1, 3-18:1)  (endoplasmic reticulum membrane)
   Genes: LRO1 [YNR008W]
   Evidence: PMID 22345606

570. PE (1-18:0, 2-18:1) diacylglycerol (1-18:0, 2-18:1) acyltransferase, ER membrane (r_2938)
   diglyceride (1-18:0, 2-18:1) + phosphatidylethanolamine (1-18:0, 2-18:1) <-> 1-acylglycerophosphoethanolamine (18:0) + triglyceride (1-18:0, 2-18:1, 3-18:1)  (endoplasmic reticulum membrane)
   Genes: LRO1 [YNR008W]
   Evidence: PMID 22345606

571. PE (1-18:1, 2-18:1) diacylglycerol (1-18:0, 2-18:1) acyltransferase, ER membrane (r_2939)
   diglyceride (1-18:0, 2-18:1) + phosphatidylethanolamine (1-18:1, 2-18:1) <-> 1-acylglycerophosphoethanolamine (18:1) + triglyceride (1-18:0, 2-18:1, 3-18:1)  (endoplasmic reticulum membrane)
   Genes: LRO1 [YNR008W]
   Evidence: PMID 22345606

572. PC (1-16:0, 2-18:1) diacylglycerol (1-18:0, 2-18:1) acyltransferase, ER membrane (r_3000)
   diglyceride (1-18:0, 2-18:1) + phosphatidylcholine (1-16:0, 2-18:1) <-> 1-acylglycerophosphocholine (16:0) + triglyceride (1-18:0, 2-18:1, 3-18:1)  (endoplasmic reticulum membrane)
   Genes: LRO1 [YNR008W]
   Evidence: PMID 22345606

573. PC (1-16:1, 2-18:1) diacylglycerol (1-18:0, 2-18:1) acyltransferase, ER membrane (r_3001)
   diglyceride (1-18:0, 2-18:1) + phosphatidylcholine (1-16:1, 2-18:1) <-> 1-acylglycerophosphocholine (16:1) + triglyceride (1-18:0, 2-18:1, 3-18:1)  (endoplasmic reticulum membrane)
   Genes: LRO1 [YNR008W]
   Evidence: PMID 22345606

574. PC (1-18:0, 2-18:1) diacylglycerol (1-18:0, 2-18:1) acyltransferase, ER membrane (r_3002)
   diglyceride (1-18:0, 2-18:1) + phosphatidylcholine (1-18:0, 2-18:1) <-> 1-acylglycerophosphocholine (18:0) + triglyceride (1-18:0, 2-18:1, 3-18:1)  (endoplasmic reticulum membrane)
   Genes: LRO1 [YNR008W]
   Evidence: PMID 22345606

575. isa triglyceride for TAG (1-18:0, 2-18:1, 3-18:1) (r_4035)
   triglyceride (1-18:0, 2-18:1, 3-18:1) -> 0.703704 triglyceride  (endoplasmic reticulum membrane)

576. PC (1-18:0, 2-16:1) diacylglycerol (1-18:1, 2-18:1) acyltransferase, ER membrane (r_3006)
   diglyceride (1-18:1, 2-18:1) + phosphatidylcholine (1-18:0, 2-16:1) <-> 1-acylglycerophosphocholine (18:0) + triglyceride (1-18:1, 2-18:1, 3-16:1)  (endoplasmic reticulum membrane)
   Genes: LRO1 [YNR008W]
   Evidence: PMID 22345606

577. PE (1-16:0, 2-16:1) diacylglycerol (1-18:1, 2-18:1) acyltransferase, ER membrane (r_2940)
   diglyceride (1-18:1, 2-18:1) + phosphatidylethanolamine (1-16:0, 2-16:1) <-> 1-acylglycerophosphoethanolamine (16:0) + triglyceride (1-18:1, 2-18:1, 3-16:1)  (endoplasmic reticulum membrane)
   Genes: LRO1 [YNR008W]
   Evidence: PMID 22345606

578. PE (1-16:1, 2-16:1) diacylglycerol (1-18:1, 2-18:1) acyltransferase, ER membrane (r_2941)
   diglyceride (1-18:1, 2-18:1) + phosphatidylethanolamine (1-16:1, 2-16:1) <-> 1-acylglycerophosphoethanolamine (16:1) + triglyceride (1-18:1, 2-18:1, 3-16:1)  (endoplasmic reticulum membrane)
   Genes: LRO1 [YNR008W]
   Evidence: PMID 22345606

579. PE (1-18:0, 2-16:1) diacylglycerol (1-18:1, 2-18:1) acyltransferase, ER membrane (r_2942)
   diglyceride (1-18:1, 2-18:1) + phosphatidylethanolamine (1-18:0, 2-16:1) <-> 1-acylglycerophosphoethanolamine (18:0) + triglyceride (1-18:1, 2-18:1, 3-16:1)  (endoplasmic reticulum membrane)
   Genes: LRO1 [YNR008W]
   Evidence: PMID 22345606

580. PE (1-18:1, 2-16:1) diacylglycerol (1-18:1, 2-18:1) acyltransferase, ER membrane (r_2943)
   diglyceride (1-18:1, 2-18:1) + phosphatidylethanolamine (1-18:1, 2-16:1) <-> 1-acylglycerophosphoethanolamine (18:1) + triglyceride (1-18:1, 2-18:1, 3-16:1)  (endoplasmic reticulum membrane)
   Genes: LRO1 [YNR008W]
   Evidence: PMID 22345606

581. PC (1-16:0, 2-16:1) diacylglycerol (1-18:1, 2-18:1) acyltransferase, ER membrane (r_3004)
   diglyceride (1-18:1, 2-18:1) + phosphatidylcholine (1-16:0, 2-16:1) <-> 1-acylglycerophosphocholine (16:0) + triglyceride (1-18:1, 2-18:1, 3-16:1)  (endoplasmic reticulum membrane)
   Genes: LRO1 [YNR008W]
   Evidence: PMID 22345606

582. PC (1-16:1, 2-16:1) diacylglycerol (1-18:1, 2-18:1) acyltransferase, ER membrane (r_3005)
   diglyceride (1-18:1, 2-18:1) + phosphatidylcholine (1-16:1, 2-16:1) <-> 1-acylglycerophosphocholine (16:1) + triglyceride (1-18:1, 2-18:1, 3-16:1)  (endoplasmic reticulum membrane)
   Genes: LRO1 [YNR008W]
   Evidence: PMID 22345606

583. PC (1-18:1, 2-16:1) diacylglycerol (1-18:1, 2-18:1) acyltransferase, ER membrane (r_3007)
   diglyceride (1-18:1, 2-18:1) + phosphatidylcholine (1-18:1, 2-16:1) <-> 1-acylglycerophosphocholine (18:1) + triglyceride (1-18:1, 2-18:1, 3-16:1)  (endoplasmic reticulum membrane)
   Genes: LRO1 [YNR008W]
   Evidence: PMID 22345606

584. isa triglyceride for TAG (1-18:1, 2-18:1, 3-16:1) (r_4021)
   triglyceride (1-18:1, 2-18:1, 3-16:1) -> 0.679012 triglyceride  (endoplasmic reticulum membrane)

585. PC (1-18:1, 2-18:1) diacylglycerol (1-18:1, 2-18:1) acyltransferase, ER membrane (r_3011)
   diglyceride (1-18:1, 2-18:1) + phosphatidylcholine (1-18:1, 2-18:1) <-> 1-acylglycerophosphocholine (18:1) + triglyceride (1-18:1, 2-18:1, 3-18:1)  (endoplasmic reticulum membrane)
   Genes: LRO1 [YNR008W]
   Evidence: PMID 22345606

586. PE (1-16:0, 2-18:1) diacylglycerol (1-18:1, 2-18:1) acyltransferase, ER membrane (r_2944)
   diglyceride (1-18:1, 2-18:1) + phosphatidylethanolamine (1-16:0, 2-18:1) <-> 1-acylglycerophosphoethanolamine (16:0) + triglyceride (1-18:1, 2-18:1, 3-18:1)  (endoplasmic reticulum membrane)
   Genes: LRO1 [YNR008W]
   Evidence: PMID 22345606

587. PE (1-16:1, 2-18:1) diacylglycerol (1-18:1, 2-18:1) acyltransferase, ER membrane (r_2945)
   diglyceride (1-18:1, 2-18:1) + phosphatidylethanolamine (1-16:1, 2-18:1) <-> 1-acylglycerophosphoethanolamine (16:1) + triglyceride (1-18:1, 2-18:1, 3-18:1)  (endoplasmic reticulum membrane)
   Genes: LRO1 [YNR008W]
   Evidence: PMID 22345606

588. PE (1-18:0, 2-18:1) diacylglycerol (1-18:1, 2-18:1) acyltransferase, ER membrane (r_2946)
   diglyceride (1-18:1, 2-18:1) + phosphatidylethanolamine (1-18:0, 2-18:1) <-> 1-acylglycerophosphoethanolamine (18:0) + triglyceride (1-18:1, 2-18:1, 3-18:1)  (endoplasmic reticulum membrane)
   Genes: LRO1 [YNR008W]
   Evidence: PMID 22345606

589. PE (1-18:1, 2-18:1) diacylglycerol (1-18:1, 2-18:1) acyltransferase, ER membrane (r_2947)
   diglyceride (1-18:1, 2-18:1) + phosphatidylethanolamine (1-18:1, 2-18:1) <-> 1-acylglycerophosphoethanolamine (18:1) + triglyceride (1-18:1, 2-18:1, 3-18:1)  (endoplasmic reticulum membrane)
   Genes: LRO1 [YNR008W]
   Evidence: PMID 22345606

590. PC (1-16:0, 2-18:1) diacylglycerol (1-18:1, 2-18:1) acyltransferase, ER membrane (r_3008)
   diglyceride (1-18:1, 2-18:1) + phosphatidylcholine (1-16:0, 2-18:1) <-> 1-acylglycerophosphocholine (16:0) + triglyceride (1-18:1, 2-18:1, 3-18:1)  (endoplasmic reticulum membrane)
   Genes: LRO1 [YNR008W]
   Evidence: PMID 22345606

591. PC (1-16:1, 2-18:1) diacylglycerol (1-18:1, 2-18:1) acyltransferase, ER membrane (r_3009)
   diglyceride (1-18:1, 2-18:1) + phosphatidylcholine (1-16:1, 2-18:1) <-> 1-acylglycerophosphocholine (16:1) + triglyceride (1-18:1, 2-18:1, 3-18:1)  (endoplasmic reticulum membrane)
   Genes: LRO1 [YNR008W]
   Evidence: PMID 22345606

592. PC (1-18:0, 2-18:1) diacylglycerol (1-18:1, 2-18:1) acyltransferase, ER membrane (r_3010)
   diglyceride (1-18:1, 2-18:1) + phosphatidylcholine (1-18:0, 2-18:1) <-> 1-acylglycerophosphocholine (18:0) + triglyceride (1-18:1, 2-18:1, 3-18:1)  (endoplasmic reticulum membrane)
   Genes: LRO1 [YNR008W]
   Evidence: PMID 22345606

593. isa triglyceride for TAG (1-18:1, 2-18:1, 3-18:1) (r_4037)
   triglyceride (1-18:1, 2-18:1, 3-18:1) -> 0.703704 triglyceride  (endoplasmic reticulum membrane)

594. LPC phospholipase B (18:0), ER membrane (r_3032)
   1-acylglycerophosphocholine (18:0) + H2O -> sn-glycero-3-phosphocholine + stearate + H+  (endoplasmic reticulum membrane)
   Genes: NTE1 [YML059C]
   Evidence: PMID 22345606

595. LPC phospholipase B (16:1), ER membrane (r_3031)
   1-acylglycerophosphocholine (16:1) + H2O -> sn-glycero-3-phosphocholine + palmitoleate + H+  (endoplasmic reticulum membrane)
   Genes: NTE1 [YML059C]
   Evidence: PMID 22345606

596. fatty-acid--CoA ligase (hexadecenoate), ER membrane (r_2197)
   ATP + coenzyme A + palmitoleate <-> AMP + diphosphate + palmitoleoyl-CoA  (endoplasmic reticulum membrane)
   Genes: FAA4 [YMR246W] or FAA1 [YOR317W]
   Evidence: PMID 22345606

597. acyl-CoA:sterol acyltransferase (palmitoleoyl-CoA:episterol), ER membrane (r_0131)
   episterol + palmitoleoyl-CoA <-> coenzyme A + episteryl palmitoleate  (endoplasmic reticulum membrane)
   Genes: ARE1 [YCR048W]
   Evidence: PMID 10672016

598. acyl-CoA:sterol acyltransferase (palmitoleoyl-CoA:ergosterol), ER membrane (r_0132)
   ergosterol + palmitoleoyl-CoA <-> coenzyme A + ergosteryl palmitoleate  (endoplasmic reticulum membrane)
   Genes: ARE1 [YCR048W] or ARE2 [YNR019W]
   Evidence: PMID 10672016

599. isa ergosterol ester for ergosteryl palmitoleate (r_3971)
   ergosteryl palmitoleate -> 0.956522 ergosterol ester  (endoplasmic reticulum membrane)

600. acyl-CoA:sterol acyltransferase (palmitoleoyl-CoA:fecosterol), ER membrane (r_0133)
   fecosterol + palmitoleoyl-CoA <-> coenzyme A + fecosteryl palmitoleate  (endoplasmic reticulum membrane)
   Genes: ARE1 [YCR048W]
   Evidence: PMID 10672016

601. acyl-CoA:sterol acyltransferase (palmitoleoyl-CoA:lanosterol), ER membrane (r_0134)
   lanosterol + palmitoleoyl-CoA <-> coenzyme A + lanosteryl palmitoleate  (endoplasmic reticulum membrane)
   Genes: ARE1 [YCR048W]
   Evidence: PMID 10672016

602. acyl-CoA:sterol acyltransferase (palmitoleoyl-CoA:zymosterol), ER membrane (r_0135)
   zymosterol + palmitoleoyl-CoA <-> coenzyme A + zymosteryl palmitoleate  (endoplasmic reticulum membrane)
   Genes: ARE1 [YCR048W]
   Evidence: PMID 10672016

603. glycerol-3-phosphate acyltransferase (16:1), ER membrane (r_2309)
   palmitoleoyl-CoA + glycerol 3-phosphate -> 1-acyl-sn-glycerol 3-phosphate (16:1) + coenzyme A  (endoplasmic reticulum membrane)
   Genes: SCT1 [YBL011W] or GPT2 [YKR067W]
   Evidence: PMID 22345606

604. 1-acyl-sn-glycerol-3-phosphate acyltransferase (1-16:1, 2-16:1), ER membrane (r_2334)
   1-acyl-sn-glycerol 3-phosphate (16:1) + palmitoleoyl-CoA -> coenzyme A + phosphatidate (1-16:1, 2-16:1)  (endoplasmic reticulum membrane)
   Genes: ALE1 [YOR175C]
   Evidence: PMID 22345606

605. PA phosphatase (1-16:1, 2-16:1), ER membrane (r_2346)
   phosphatidate (1-16:1, 2-16:1) + H2O -> phosphate + diglyceride (1-16:1, 2-16:1)  (endoplasmic reticulum membrane)
   Genes: PAH1 [YMR165C]
   Evidence: PMID 22345606

606. diacylglycerol acyltransferase (1-16:1, 2-16:1, 3-16:0), ER membrane (r_2370)
   diglyceride (1-16:1, 2-16:1) + palmitoyl-CoA -> coenzyme A + triglyceride (1-16:1, 2-16:1, 3-16:0)  (endoplasmic reticulum membrane)
   Genes: ARE1 [YCR048W] or ARE2 [YNR019W] or DGA1 [YOR245C]
   Evidence: PMID 22345606

607. isa triglyceride for TAG (1-16:1, 2-16:1, 3-16:0) (r_4008)
   triglyceride (1-16:1, 2-16:1, 3-16:0) -> 0.62963 triglyceride  (endoplasmic reticulum membrane)

608. diacylglycerol acyltransferase (1-16:1, 2-16:1, 3-16:1), ER membrane (r_2378)
   diglyceride (1-16:1, 2-16:1) + palmitoleoyl-CoA -> coenzyme A + triglyceride (1-16:1, 2-16:1, 3-16:1)  (endoplasmic reticulum membrane)
   Genes: ARE1 [YCR048W] or ARE2 [YNR019W] or DGA1 [YOR245C]
   Evidence: PMID 22345606

609. diacylglycerol acyltransferase (1-16:1, 2-16:1, 3-18:0), ER membrane (r_2386)
   diglyceride (1-16:1, 2-16:1) + stearoyl-CoA -> coenzyme A + triglyceride (1-16:1, 2-16:1, 3-18:0)  (endoplasmic reticulum membrane)
   Genes: ARE1 [YCR048W] or ARE2 [YNR019W] or DGA1 [YOR245C]
   Evidence: PMID 22345606

610. isa triglyceride for TAG (1-16:1, 2-16:1, 3-18:0) (r_4024)
   triglyceride (1-16:1, 2-16:1, 3-18:0) -> 0.654321 triglyceride  (endoplasmic reticulum membrane)

611. diacylglycerol acyltransferase (1-16:1, 2-16:1, 3-18:1), ER membrane (r_2394)
   diglyceride (1-16:1, 2-16:1) + oleoyl-CoA -> coenzyme A + triglyceride (1-16:1, 2-16:1, 3-18:1)  (endoplasmic reticulum membrane)
   Genes: ARE1 [YCR048W] or ARE2 [YNR019W] or DGA1 [YOR245C]
   Evidence: PMID 22345606

612. DAG kinase (1-16:1, 2-16:1), ER membrane (r_2513)
   CTP + diglyceride (1-16:1, 2-16:1) -> CDP + H+ + phosphatidate (1-16:1, 2-16:1)  (endoplasmic reticulum membrane)
   Genes: DGK1 [YOR311C]
   Evidence: PMID 22345606

613. CDP-diacylglycerol synthase (1-16:1, 2-16:1), ER membrane (r_2433)
   phosphatidate (1-16:1, 2-16:1) + CTP + H+ <-> diphosphate + CDP-diacylglycerol (1-16:1, 2-16:1)  (endoplasmic reticulum membrane)
   Genes: CDS1 [YBR029C]
   Evidence: PMID 22345606

614. PS synthase (1-16:1, 2-16:1), ER membrane (r_2447)
   CDP-diacylglycerol (1-16:1, 2-16:1) + L-serine -> CMP + H+ + phosphatidyl-L-serine (1-16:1, 2-16:1)  (endoplasmic reticulum membrane)
   Genes: CHO1 [YER026C]
   Evidence: PMID 22345606

615. isa phosphatidyl-L-serine for PS (1-16:1, 2-16:1) (r_3980)
   phosphatidyl-L-serine (1-16:1, 2-16:1) -> 0.655172 phosphatidyl-L-serine  (endoplasmic reticulum membrane)

616. PI synthase (1-16:1, 2-16:1), ER membrane (r_2455)
   CDP-diacylglycerol (1-16:1, 2-16:1) + myo-inositol -> CMP + H+ + 1-phosphatidyl-1D-myo-inositol (1-16:1, 2-16:1)  (endoplasmic reticulum membrane)
   Genes: PIS1 [YPR113W]
   Evidence: PMID 22345606

617. ethanolaminephosphotransferase (1-16:1, 2-16:1), ER membrane (r_2521)
   diglyceride (1-16:1, 2-16:1) + CDP-ethanolamine -> CMP + H+ + phosphatidylethanolamine (1-16:1, 2-16:1)  (endoplasmic reticulum membrane)
   Genes: EPT1 [YHR123W]
   Evidence: PMID 22345606

618. PE methyltransferase (1-16:1, 2-16:1), ER membrane (r_2489)
   phosphatidylethanolamine (1-16:1, 2-16:1) + S-adenosyl-L-methionine -> H+ + S-adenosyl-L-homocysteine + phosphatidyl-N-methylethanolamine (1-16:1, 2-16:1)  (endoplasmic reticulum membrane)
   Genes: CHO2 [YGR157W] or OPI3 [YJR073C]
   Evidence: PMID 22345606

619. phosphatidyl-N-methylethanolamine methyltransferase (1-16:1, 2-16:1), ER membrane (r_2497)
   phosphatidyl-N-methylethanolamine (1-16:1, 2-16:1) + S-adenosyl-L-methionine -> H+ + S-adenosyl-L-homocysteine + phosphatidyl-N,N-dimethylethanolamine (1-16:1, 2-16:1)  (endoplasmic reticulum membrane)
   Genes: OPI3 [YJR073C]
   Evidence: PMID 22345606

620. phosphatidyl-N,N-dimethylethanolamine methyltransferase (1-16:1, 2-16:1), ER membrane (r_2505)
   phosphatidyl-N,N-dimethylethanolamine (1-16:1, 2-16:1) + S-adenosyl-L-methionine -> H+ + S-adenosyl-L-homocysteine + phosphatidylcholine (1-16:1, 2-16:1)  (endoplasmic reticulum membrane)
   Genes: OPI3 [YJR073C]
   Evidence: PMID 22345606

621. PC phospholipase B (1-16:1, 2-16:1), ER membrane (r_3023)
   phosphatidylcholine (1-16:1, 2-16:1) + H2O -> 1-acylglycerophosphocholine (16:1) + palmitoleate + H+  (endoplasmic reticulum membrane)
   Genes: NTE1 [YML059C]
   Evidence: PMID 22345606

622. isa phosphatidylcholine for PC (1-16:1, 2-16:1) (r_3989)
   phosphatidylcholine (1-16:1, 2-16:1) -> 0.666667 phosphatidylcholine  (endoplasmic reticulum membrane)

623. isa phosphatidylethanolamine for PE (1-16:1, 2-16:1) (r_3998)
   phosphatidylethanolamine (1-16:1, 2-16:1) -> 0.649123 phosphatidylethanolamine  (endoplasmic reticulum membrane)

624. cholinephosphotransferase (1-16:1, 2-16:1), ER membrane (r_2529)
   diglyceride (1-16:1, 2-16:1) + CDP-choline -> CMP + H+ + phosphatidylcholine (1-16:1, 2-16:1)  (endoplasmic reticulum membrane)
   Genes: EPT1 [YHR123W] or CPT1 [YNL130C]
   Evidence: PMID 22345606

625. 1-acyl-sn-glycerol-3-phosphate acyltransferase (1-16:1, 2-18:1), ER membrane (r_2335)
   1-acyl-sn-glycerol 3-phosphate (16:1) + oleoyl-CoA -> coenzyme A + phosphatidate (1-16:1, 2-18:1)  (endoplasmic reticulum membrane)
   Genes: SLC1 [YDL052C] or ALE1 [YOR175C]
   Evidence: PMID 22345606

626. PA phosphatase (1-16:1, 2-18:1), ER membrane (r_2347)
   phosphatidate (1-16:1, 2-18:1) + H2O -> phosphate + diglyceride (1-16:1, 2-18:1)  (endoplasmic reticulum membrane)
   Genes: PAH1 [YMR165C]
   Evidence: PMID 22345606

627. diacylglycerol acyltransferase (1-16:1, 2-18:1, 3-16:0), ER membrane (r_2371)
   diglyceride (1-16:1, 2-18:1) + palmitoyl-CoA -> coenzyme A + triglyceride (1-16:1, 2-18:1, 3-16:0)  (endoplasmic reticulum membrane)
   Genes: ARE1 [YCR048W] or ARE2 [YNR019W] or DGA1 [YOR245C]
   Evidence: PMID 22345606

628. isa triglyceride for TAG (1-16:1, 2-18:1, 3-16:0) (r_4009)
   triglyceride (1-16:1, 2-18:1, 3-16:0) -> 0.654321 triglyceride  (endoplasmic reticulum membrane)

629. diacylglycerol acyltransferase (1-16:1, 2-18:1, 3-16:1), ER membrane (r_2379)
   diglyceride (1-16:1, 2-18:1) + palmitoleoyl-CoA -> coenzyme A + triglyceride (1-16:1, 2-18:1, 3-16:1)  (endoplasmic reticulum membrane)
   Genes: ARE1 [YCR048W] or ARE2 [YNR019W] or DGA1 [YOR245C]
   Evidence: PMID 22345606

630. diacylglycerol acyltransferase (1-16:1, 2-18:1, 3-18:0), ER membrane (r_2387)
   diglyceride (1-16:1, 2-18:1) + stearoyl-CoA -> coenzyme A + triglyceride (1-16:1, 2-18:1, 3-18:0)  (endoplasmic reticulum membrane)
   Genes: ARE1 [YCR048W] or ARE2 [YNR019W] or DGA1 [YOR245C]
   Evidence: PMID 22345606

631. isa triglyceride for TAG (1-16:1, 2-18:1, 3-18:0) (r_4025)
   triglyceride (1-16:1, 2-18:1, 3-18:0) -> 0.679012 triglyceride  (endoplasmic reticulum membrane)

632. diacylglycerol acyltransferase (1-16:1, 2-18:1, 3-18:1), ER membrane (r_2395)
   diglyceride (1-16:1, 2-18:1) + oleoyl-CoA -> coenzyme A + triglyceride (1-16:1, 2-18:1, 3-18:1)  (endoplasmic reticulum membrane)
   Genes: ARE1 [YCR048W] or ARE2 [YNR019W] or DGA1 [YOR245C]
   Evidence: PMID 22345606

633. DAG kinase (1-16:1, 2-18:1), ER membrane (r_2517)
   CTP + diglyceride (1-16:1, 2-18:1) -> CDP + H+ + phosphatidate (1-16:1, 2-18:1)  (endoplasmic reticulum membrane)
   Genes: DGK1 [YOR311C]
   Evidence: PMID 22345606

634. CDP-diacylglycerol synthase (1-16:1, 2-18:1), ER membrane (r_2437)
   phosphatidate (1-16:1, 2-18:1) + CTP + H+ <-> diphosphate + CDP-diacylglycerol (1-16:1, 2-18:1)  (endoplasmic reticulum membrane)
   Genes: CDS1 [YBR029C]
   Evidence: PMID 22345606

635. PS synthase (1-16:1, 2-18:1), ER membrane (r_2451)
   CDP-diacylglycerol (1-16:1, 2-18:1) + L-serine -> CMP + H+ + phosphatidyl-L-serine (1-16:1, 2-18:1)  (endoplasmic reticulum membrane)
   Genes: CHO1 [YER026C]
   Evidence: PMID 22345606

636. isa phosphatidyl-L-serine for PS (1-16:1, 2-18:1) (r_3984)
   phosphatidyl-L-serine (1-16:1, 2-18:1) -> 0.689655 phosphatidyl-L-serine  (endoplasmic reticulum membrane)

637. PI synthase (1-16:1, 2-18:1), ER membrane (r_2459)
   CDP-diacylglycerol (1-16:1, 2-18:1) + myo-inositol -> CMP + H+ + 1-phosphatidyl-1D-myo-inositol (1-16:1, 2-18:1)  (endoplasmic reticulum membrane)
   Genes: PIS1 [YPR113W]
   Evidence: PMID 22345606

638. ethanolaminephosphotransferase (1-16:1, 2-18:1), ER membrane (r_2525)
   diglyceride (1-16:1, 2-18:1) + CDP-ethanolamine -> CMP + H+ + phosphatidylethanolamine (1-16:1, 2-18:1)  (endoplasmic reticulum membrane)
   Genes: EPT1 [YHR123W]
   Evidence: PMID 22345606

639. PE methyltransferase (1-16:1, 2-18:1), ER membrane (r_2493)
   phosphatidylethanolamine (1-16:1, 2-18:1) + S-adenosyl-L-methionine -> H+ + S-adenosyl-L-homocysteine + phosphatidyl-N-methylethanolamine (1-16:1, 2-18:1)  (endoplasmic reticulum membrane)
   Genes: CHO2 [YGR157W] or OPI3 [YJR073C]
   Evidence: PMID 22345606

640. phosphatidyl-N-methylethanolamine methyltransferase (1-16:1, 2-18:1), ER membrane (r_2501)
   phosphatidyl-N-methylethanolamine (1-16:1, 2-18:1) + S-adenosyl-L-methionine -> H+ + S-adenosyl-L-homocysteine + phosphatidyl-N,N-dimethylethanolamine (1-16:1, 2-18:1)  (endoplasmic reticulum membrane)
   Genes: OPI3 [YJR073C]
   Evidence: PMID 22345606